# wingless-type MMTV integration site family, member 2
KEGG ortholog K00182
Symbol: WNT2

Pathways
  mTOR signaling pathway (map04150)
  Wnt signaling pathway (map04310)
  Hippo signaling pathway (map04390)
  Cadherin signaling (map04519)
  Signaling pathways regulating pluripotency of stem cells (map04550)
  Melanogenesis (map04916)
  Cushing syndrome (map04934)
  Alzheimer disease (map05010)
  Pathways of neurodegeneration - multiple diseases (map05022)
  Human papillomavirus infection (map05165)
  Pathways in cancer (map05200)
  Proteoglycans in cancer (map05205)
  Basal cell carcinoma (map05217)
  Breast cancer (map05224)
  Hepatocellular carcinoma (map05225)
  Gastric cancer (map05226)

Diseases
  Congenital diarrhea (H01174)

Functional classification
  KEGG Orthology (KO) > Brite Hierarchies > Protein families: signaling and cellular processes > Glycosaminoglycan binding proteins
  Glycosaminoglycan binding proteins > Heparan sulfate / Heparin > Morphogens

Genes in model organisms
  Homo sapiens (human): WNT2, WNT2B
  Mus musculus (house mouse): Wnt2, Wnt2b
  Rattus norvegicus (rat): Wnt2, Wnt2b
  Danio rerio (zebrafish): wnt2, wnt2ba, wnt2bb

Cross-references
  GO: 0005109

References
  Kawakami Y et al. WNT signals control FGF-dependent limb initiation and AER induction in the chick embryo. Cell 104:891-900 (2001) doi:10.1016/S0092-8674(01)00285-9
  Wainwright BJ et al. Isolation of a human gene with protein sequence similarity to human and murine int-1 and the Drosophila segment polarity mutant wingless. EMBO J 7:1743-8 (1988) PMID:2971536
  Katoh M et al. Cloning, expression and chromosomal localization of Wnt-13, a novel member of the Wnt gene family. Oncogene 13:873-6 (1996) PMID:8761309
